EC 6.1.1.19, arginine---tRNA ligase (SABIO-RK enzyme)
Other names: L-arginine:tRNAArg ligase (AMP-forming); arginyl-tRNA synthetase; arginyl-transfer ribonucleate synthetase; arginyl-transfer RNA synthetase; arginyl transfer ribonucleic acid synthetase; arginine-tRNA synthetase; arginine translase
Class: Ligases > Forming carbon-oxygen bonds > Ligases forming aminoacyl-tRNA and related compounds

Reactions measured:
- ATP + L-Arginine + tRNA(Arg) <-> Diphosphate + AMP + L-Arginyl-tRNA(Arg)